Chitin degradation in Escherichia coli (strain SE11)

Class: Glycan degradation

Member: Chitooligosaccharide deacetylase, gene chbG (ECSE_1903), UniProt B6IBF3, EC 3.5.1.105
  N,N'-diacetylchitobiose + H2O = N-acetyl-beta-D-glucosaminyl-(1->4)-D-glucosamine + acetate [RHEA:27469]
  diacetylchitobiose-6'-phosphate + H2O = N'-monoacetylchitobiose-6'-phosphate + acetate [RHEA:35083]
  Cofactors: Mg(2+)
  Location: Cytoplasm
  Evidence for the pathway: by sequence model
